Methylglyoxal degradation in Hahella chejuensis (strain KCTC 2396)

Class: Secondary metabolite metabolism

Sub-pathway: (R)-lactate from methylglyoxal
Step 2 of 2: Hydroxyacylglutathione hydrolase, gene gloB (HCH_02525), UniProt Q2SJ47, EC 3.1.2.6
  an S-(2-hydroxyacyl)glutathione + H2O = a 2-hydroxy carboxylate + glutathione + H(+) [RHEA:21864]
  Cofactors: Zn(2+)
  Evidence for the pathway: by sequence model
